A KEGG ortholog group

This ortholog is MAGUK p55 subfamily member 7.
KEGG ortholog K28620
Symbol: MPP7

[Genes in model organisms]
* Homo sapiens (human): MPP7
* Drosophila melanogaster (fruit fly): metro
